Equation: 2-methyl-1-(2,4,6-trihydroxyphenyl)butan-1-one + dimethylallyl diphosphate = 4-prenylphlormethylbutanophenone + diphosphate
Left side:
- 2-methyl-1-(2,4,6-trihydroxyphenyl)butan-1-one [2-(2-methylbutanoyl)phloroglucinol]: CHEBI:134326; formula C11H14O4, charge 0; SMILES CCC(C)C(=O)c1c(O)cc(O)cc1O
- dimethylallyl diphosphate [prenyl diphosphate(3−)]: CHEBI:57623; formula C5H9O7P2, charge -3; SMILES CC(C)=CCOP(=O)([O-])OP(=O)([O-])[O-]
Right side:
- 4-prenylphlormethylbutanophenone [2-(2-methylbutanoyl)-4-prenylphloroglucinol]: CHEBI:134340; formula C16H22O4, charge 0; SMILES CCC(C)C(=O)c1c(O)cc(O)c(CC=C(C)C)c1O
- diphosphate [diphosphate(3−)]: CHEBI:33019; formula HO7P2, charge -3; SMILES O=P([O-])([O-])OP(=O)([O-])O
Reaction SMILES (left to right): CCC(C)C(=O)C1=C(O)C=C(O)C=C1O.CC(C)=CCOP(=O)([O-])OP(=O)([O-])[O-]>>CCC(C)C(=O)C1=C(O)C=C(O)C(CC=C(C)C)=C1O.O=P([O-])([O-])OP(=O)([O-])O
Status: approved, chemically balanced.
Specific form of: a 2-acylphloroglucinol + dimethylallyl diphosphate = a 2-acyl-4-prenylphloroglucinol + diphosphate (RHEA:51752)

Literature: PMID:22166201, PMID:25564559

Enzyme classification: EC 2.5.1.136, 2-acylphloroglucinol 4-prenyltransferase
Cross-references: MetaCyc RXN-18442
Rhea entry RHEA:51768.
